Glutaral
Rattus norvegicus, Comparative Toxicogenomics Database, MeSH D005976

Glutaral results in decreased expression of protein:
- Gja1 (PMID 19932693)
